Copper (II) sulfate pentahydrate (cpd30662) in ModelSEED biochemistry

Synonyms: Copper sulfate pentahydrate; CuSO4(H2O)5; CuSO4-5H2O; copper sulfate pentahydrate

MetaCyc CPD0-2504

Formed in:
- Copper (II) sulfate pentahydrate [inside] <=> Copper (II) sulfate pentahydrate [outside] (rxn39119)